One subsystem of iSFxv_1172, a genome-scale metabolic model of Shigella flexneri 2002017: 12 reactions and 12 genes.

1. Glucose 6-phosphate dehydrogenase, EC 1.1.1.363, 1.1.1.49
   D-Glucose 6-phosphate + Nicotinamide adenine dinucleotide phosphate <-> 6-phospho-D-glucono-1,5-lactone + H+ + Nicotinamide adenine dinucleotide phosphate - reduced  (cytosol)
   Genes: zwf [SFxv_2085]
   Rhea 15842, 15843; KEGG R00835; MetaNetX MNXR99907

2. 6-phosphogluconolactonase, EC 3.1.1.31
   6-phospho-D-glucono-1,5-lactone + H2O -> 6-Phospho-D-gluconate + H+  (cytosol)
   Genes: pgl [SFxv_0963]
   Rhea 12559, 12556; KEGG R02035; MetaNetX MNXR102539

3. 6-phosphogluconate dehydratase, EC 4.2.1.12
   6-Phospho-D-gluconate -> 2-Dehydro-3-deoxy-D-gluconate 6-phosphate + H2O  (cytosol)
   Genes: edd [SFxv_2084]
   Rhea 17280, 17278; KEGG R02036; MetaNetX MNXR97898

4. 2-dehydro-3-deoxy-phosphogluconate aldolase, EC 4.1.2.14, 4.1.2.55
   2-Dehydro-3-deoxy-D-gluconate 6-phosphate -> Glyceraldehyde 3-phosphate + Pyruvate  (cytosol)
   Genes: eda [SFxv_2083]
   Rhea 17092, 17091; KEGG R05605; MetaNetX MNXR97897

5. Transaldolase, EC 2.2.1.2
   Glyceraldehyde 3-phosphate + Sedoheptulose 7-phosphate <-> D-Erythrose 4-phosphate + D-Fructose 6-phosphate  (cytosol)
   Genes: talA [SFxv_2760] or talB [SFxv_0007]
   Rhea 17056, 17055; KEGG R01827; MetaNetX MNXR104715

6. Sedoheptulose 1,7-bisphosphate D-glyceraldehyde-3-phosphate-lyase, EC 4.1.2.13
   Sedoheptulose 1,7-bisphosphate <-> Dihydroxyacetone phosphate + D-Erythrose 4-phosphate  (cytosol)
   Genes: fbaA [SFxv_3189]
   Rhea 30167, 30170; KEGG R01829; MetaNetX MNXR99461

7. Transketolase, EC 2.2.1.1
   D-Erythrose 4-phosphate + D-Xylulose 5-phosphate <-> D-Fructose 6-phosphate + Glyceraldehyde 3-phosphate  (cytosol)
   Genes: tktB [SFxv_2761]
   Rhea 27627, 27628; KEGG R01830; MetaNetX MNXR104869

8. Transketolase, EC 2.2.1.1
   Alpha-D-Ribose 5-phosphate + D-Xylulose 5-phosphate <-> Glyceraldehyde 3-phosphate + Sedoheptulose 7-phosphate  (cytosol)
   Genes: tktB [SFxv_2761]
   MetaNetX MNXR104868

9. Phosphofructokinase (s7p), EC 2.7.1.11
   ATP + Sedoheptulose 7-phosphate -> ADP + H+ + Sedoheptulose 1,7-bisphosphate  (cytosol)
   Genes: pfkA [SFxv_4355]
   Rhea 31445, 31446; KEGG R01843; MetaNetX MNXR102510

10. Phosphogluconate dehydrogenase, EC 1.1.1.44, 1.1.1.351
   6-Phospho-D-gluconate + Nicotinamide adenine dinucleotide phosphate -> CO2 + Nicotinamide adenine dinucleotide phosphate - reduced + D-Ribulose 5-phosphate  (cytosol)
   Genes: gnd [SFxv_2326]
   Rhea 10116, 10117; KEGG R01528; MetaNetX MNXR100389

11. Ribulose 5-phosphate 3-epimerase, EC 5.1.3.1
   D-Ribulose 5-phosphate <-> D-Xylulose 5-phosphate  (cytosol)
   Genes: rpe [SFxv_3715]
   Rhea 13677, 13680; KEGG R01529; MetaNetX MNXR104083

12. Ribose-5-phosphate isomerase, EC 5.3.1.6
   Alpha-D-Ribose 5-phosphate <-> D-Ribulose 5-phosphate  (cytosol)
   Genes: rpiA [SFxv_3179]
   MetaNetX MNXR104084

Genes: eda, edd, fbaA, zwf, gnd, pfkA, pgl, rpe, rpiA, talA, talB, tktB

Subsystem: Pentose Phosphate Pathway